Text mining of the figure suggests these Homo sapiens genes: TNF, FAS, BAX, MEI1

Caption: The mechanism diagram of 2-ethylhexyl diphenylphosphonic acid induces nephrotoxicity in chickens through activating the ROS/JNK pathway
Paper: Integrated network toxicology and molecular docking revealed that 2-ethylhexyldiphenylphosphoric acid induces nephrotoxicity in chickens by activating the ROS/JNK pathway. Tian-Chi Tang, et al. Poult Sci. 2026 Jul;105(7). PMC13091439, F9
Pathway figure: Integrated network toxicology and molecular docking revealed that 2-ethylhexyldiphenylphosphoric acid induces nephrotoxicity in chickens by activating the ROS/JNK pathway
